Organism: Bifidobacteriaceae
Source: RegPrecise 3
Regulator type: Transcription factor
Regulation mode: repressor
Genomes: Bifidobacterium longum NCC2705 (2 genes); Bifidobacterium dentium Bd1 (5 genes); Gardnerella vaginalis 409-05 (5 genes)
Most common sites: ATGCAAACCGTTACAT, TTGCAACCTGTTACAT, ATGTAACAGGTTGCAA, ATGTAACGGTTTGCAT, ATGAAAAGGGTTTCAG, ATGAAAAGGGTTTCAA

Regulated gene orthologs, most conserved first:
- malR4 (Transcriptional regulator of maltose/maltodextrin utilization, LacI family): 3 of 3 genomes (BL0525, BDP_2186, HMPREF0424_1292)
- malG3 (Maltose/maltodextrin ABC transporter, permease protein 2): 3 of 3 genomes (BL0524, BDP_2183, HMPREF0424_1289)
- malE3 (Maltose/maltodextrin ABC transporter, substrate-binding pro): 2 of 3 genomes (BDP_2185, HMPREF0424_1291)
- malF3 (Maltose/maltodextrin ABC transporter, permease protein 1): 2 of 3 genomes (BDP_2184, HMPREF0424_1290)
- aglL (Maltodextrin glucosidase (EC 3.2.1.20)): 2 of 3 genomes (BDP_2182, HMPREF0424_1288)

Regulog: MalR4 - Bifidobacteriaceae
Biological process: Maltose utilization; Maltodextrin utilization
Effector: Maltose
Regulator family: LacI
